S 17092-1
Mus musculus, Comparative Toxicogenomics Database, MeSH C118986

Interactions in context:
- S 17092-1 inhibits the reaction [AGT protein results in increased abundance of angiotensin I (1-7)] (PMID 31786979)
- S 17092-1 promotes the reaction [Thiorphan inhibits the reaction [AGT protein results in increased abundance of angiotensin I (1-7)]] (PMID 31786979)
- Thiorphan promotes the reaction [S 17092-1 inhibits the reaction [AGT protein results in increased abundance of angiotensin I (1-7)]] (PMID 31786979)
